avermectin
Columbiformes, Comparative Toxicogenomics Database, MeSH C019264

Avermectin results in increased expression of mRNA:
- HSP90AA1, HSPA2, HSPD1 (PMID 25446859)

Avermectin results in increased expression of protein:
- HSP90AA1, HSPA2, HSPD1 (PMID 25446859)

Effects on cell and tissue processes:
- avermectin results in increased cellular response to toxic substance, in Spleen (PMID 25446859)
